Phycite (cpd00392) in ModelSEED biochemistry

formula C4H10O4, charge 0, mass 122.0; SMILES OC[C@@H](O)[C@@H](O)CO; InChIKey UNXHWFMMPAWVPI-ZXZARUISSA-N

Synonyms: (2R,3S)-butane-1,2,3,4-tetrol; meso-erythritol; D-erythritol; Erythrit; Erythrite; Erythritol; Erythrol; I-erythritol

KEGG C00503; MetaCyc ERYTHRITOL; ChEBI 17113

Formed in:
- H+ [outside] + Phycite [outside] <=> H+ [inside] + Phycite [inside] (rxn12618)
- Phycite [outside] <=> Phycite [inside] (rxn29465)
- H2O [inside] + ATP [inside] + Phycite [outside] => ADP [inside] + Phosphate [inside] + H+ [inside] + Phycite [inside] (rxn29767)
- H2O + D-Erythritol 4-phosphate => Phosphate + Phycite (rxn59866)
Consumed in:
- ATP + Phycite <=> ADP + H+ + D-Erythritol 4-phosphate (rxn01754, EC 2.7.1.27)
- NADP + Phycite <=> NADPH + H+ + D-Erythrulose (rxn01755, EC 1.1.1.162)
- ATP + Phycite <=> ADP + H+ + (2R,3S)-4-(phosphonatooxy)butane-1,2,3-triol (rxn41224, EC 2.7.1.215)
- NAD + Phycite <=> NADH + H+ + D-Erythrulose (rxn47577, EC 1.1.1.M28)
- NADP + Phycite <=> NADPH + H+ + D-Erythrose (rxn54760)
- GDP-mannose + Phycite <=> GDP + H+ + 4-O-(beta-D-mannosyl)-erythritol (rxn57224)
- Phycite + NAD-P-OR-NOP <=> H+ + D-Erythrose + NADH-P-OR-NOP (rxn58458)